Protoporphyrin-IX biosynthesis in Nocardia farcinica (strain IFM 10152)

Class: Porphyrin-containing compound metabolism

Sub-pathway: 5-aminolevulinate from L-glutamyl-tRNA(Glu)
Step 1 of 2: Glutamyl-tRNA reductase, gene hemA (NFA_51700), UniProt Q5YP69, EC 1.2.1.70
  (S)-4-amino-5-oxopentanoate + tRNA(Glu) + NADP(+) = L-glutamyl-tRNA(Glu) + NADPH + H(+) [RHEA:12344]
  Function: Catalyzes the NADPH-dependent reduction of glutamyl-tRNA(Glu) to glutamate 1-semialdehyde (GSA).
  Evidence for the pathway: by sequence model
Step 2 of 2: Glutamate-1-semialdehyde 2,1-aminomutase, gene hemL (NFA_51600), UniProt Q5YP79, EC 5.4.3.8
  (S)-4-amino-5-oxopentanoate = 5-aminolevulinate [RHEA:14265]
  Cofactors: pyridoxal 5'-phosphate
  Location: Cytoplasm
  Evidence for the pathway: by sequence model

Sub-pathway: coproporphyrinogen-III from 5-aminolevulinate
Step 2 of 4: Porphobilinogen deaminase, gene hemC (NFA_51690), UniProt Q5YP70, EC 2.5.1.61
  4 porphobilinogen + H2O = hydroxymethylbilane + 4 NH4(+) [RHEA:13185]
  Cofactors: dipyrromethane
  Function: Tetrapolymerization of the monopyrrole PBG into the hydroxymethylbilane pre-uroporphyrinogen in several discrete steps.
  Evidence for the pathway: by sequence model
Step 4 of 4: Uroporphyrinogen decarboxylase, gene hemE (NFA_37380), UniProt Q5YTA5, EC 4.1.1.37
  uroporphyrinogen III + 4 H(+) = coproporphyrinogen III + 4 CO2 [RHEA:19865]
  Location: Cytoplasm
  Function: Catalyzes the decarboxylation of four acetate groups of uroporphyrinogen-III to yield coproporphyrinogen-III.
  Evidence for the pathway: by sequence model
